acteoside
Homo sapiens, Comparative Toxicogenomics Database, MeSH C058956

Acteoside results in decreased expression of protein:
- ACTA2, AGER, HMGB1, SNAI1, SNAI2, TGFBR1, TGFBR2 (PMID 33522686)
- CCND1, CCND2, CCND3, CCNE1 (PMID 17634406)

Acteoside results in decreased expression of mRNA:
- CXCL8, ICAM1, IFNG, SOD2, VCAM1 (PMID 21371465)
- AGER, CDC42, HMGB1 (PMID 36112883)
- CCL2, CXCL10, IL6 (PMID 21756928)

Acteoside results in decreased phosphorylation of protein:
- EGFR, MAPK1, MAPK3 (PMID 21756928)
- RB1 (PMID 17634406)
- RELA (PMID 23527233)

Acteoside results in increased phosphorylation of protein:
- MAPK1, MAPK3, RELA (PMID 23527233)
- SMAD2, SMAD3 (PMID 17634406)

Acteoside results in increased expression of protein:
- CDH1, SMAD7 (PMID 33522686)
- CDKN1A, CDKN1B (PMID 17634406)

Acteoside results in increased expression of mRNA:
- CDKN1A, CDKN1B, TGFB1 (PMID 17634406)
- CYP1A1 (PMID 21756928)

Acteoside results in decreased secretion of protein:
- CXCL10, CXCL8 (PMID 21756928)
- CCL2 (PMID 21967610)

Acteoside results in decreased activity of protein:
- CDK4 (PMID 17634406)
- NOX1 (PMID 16393473)

Acteoside results in decreased localization of protein:
- AHR (PMID 21756928)

Acteoside results in increased localization of protein:
- ARNT (PMID 21756928)

Acteoside binds to protein:
- PTGDS (PMID 26456343)

Interactions in context:
- acteoside inhibits the reaction [HMGB1 protein results in increased expression of AGER mRNA] (PMID 36112883)
- acteoside inhibits the reaction [HMGB1 protein results in increased expression of AGER protein] (PMID 36112883)
- acteoside promotes the reaction [6-formylindolo(3,2-b)carbazole results in increased localization of AHR protein] (PMID 21756928)
- acteoside inhibits the reaction [lipopolysaccharide, E coli O55-B5 results in increased expression of CCL2 mRNA] (PMID 21756928)
- acteoside inhibits the reaction [HMGB1 protein results in increased expression of and results in increased activity of CDC42 protein] (PMID 36112883)
- acteoside inhibits the reaction [HMGB1 protein results in increased expression of CDC42 mRNA] (PMID 36112883)
- acteoside results in decreased expression of and results in decreased activity of CDC42 protein (PMID 36112883)
- acteoside results in decreased expression of and results in decreased activity of CDK2 protein (PMID 17634406)
- acteoside promotes the reaction [CDKN1A protein binds to CDK4 protein] (PMID 17634406)
- acteoside promotes the reaction [CDKN1B protein binds to CDK4 protein] (PMID 17634406)
- acteoside promotes the reaction [CDKN1A protein binds to CDK6 protein] (PMID 17634406)
- acteoside promotes the reaction [CDKN1B protein binds to CDK6 protein] (PMID 17634406)
- acteoside results in decreased expression of and results in decreased activity of CDK6 protein (PMID 17634406)
- acteoside inhibits the reaction [PD168393 results in increased secretion of CXCL10 protein] (PMID 21967610)
- acteoside inhibits the reaction [[TNF protein co-treated with IFNG protein] results in increased secretion of CXCL10 protein] (PMID 21756928)
- acteoside promotes the reaction [leptomycin B results in decreased secretion of CXCL10 protein] (PMID 21967610)
- [acteoside co-treated with TGFA protein] results in increased expression of CXCL8 mRNA (PMID 21756928)
- acteoside inhibits the reaction [leptomycin B results in increased secretion of CXCL8 protein] (PMID 21967610)
- acteoside inhibits the reaction [lipopolysaccharide, E coli O55-B5 results in increased expression of CXCL8 mRNA] (PMID 21756928)
- acteoside inhibits the reaction [[TNF protein co-treated with IFNG protein] results in increased secretion of CXCL8 protein] (PMID 21756928)
- [acteoside results in decreased phosphorylation of RB1 protein] promotes the reaction [RB1 protein binds to E2F1 protein] (PMID 17634406)
- acteoside inhibits the reaction [[TNF protein co-treated with IFNG protein] results in increased phosphorylation of EGFR protein] (PMID 21756928)
- acteoside promotes the reaction [TGFA protein affects the localization of EGFR protein] (PMID 21967610)
- acteoside promotes the reaction [TGFA protein affects the localization of EGFR protein modified form] (PMID 21967610)
- acteoside inhibits the reaction [[TNF protein co-treated with IFNG protein] results in increased phosphorylation of MAPK1 protein] (PMID 21756928)
- acteoside inhibits the reaction [[TNF protein co-treated with IFNG protein] results in increased phosphorylation of MAPK3 protein] (PMID 21756928)
- acteoside inhibits the reaction [[TNF protein co-treated with IFNG protein] results in increased phosphorylation of RELA protein] (PMID 21756928)
- acteoside inhibits the reaction [lipopolysaccharide, E coli O55-B5 results in increased expression of IL6 mRNA] (PMID 21756928)
- acteoside inhibits the reaction [N-Formylmethionine Leucyl-Phenylalanine results in increased expression of ITGB2 protein] (PMID 16393473)
- acteoside inhibits the reaction [Tetradecanoylphorbol Acetate results in increased expression of ITGB2 protein] (PMID 16393473)
- [acteoside co-treated with lipopolysaccharide, E coli O55-B5] results in decreased expression of PTGS2 mRNA (PMID 21756928)
- acteoside inhibits the reaction [lipopolysaccharide, E coli O55-B5 results in increased phosphorylation of RELA protein] (PMID 21756928)

Effects on cell and tissue processes:
- acteoside results in increased apoptotic process, in Esophagus, Cell Line, Tumor (PMID 36112883)
- CID2950007 promotes the reaction [acteoside results in increased apoptotic process], in Esophagus, Cell Line, Tumor (PMID 36112883)
- HMGB1 protein inhibits the reaction [acteoside results in increased apoptotic process], in Esophagus, Cell Line, Tumor (PMID 36112883)
- acteoside results in decreased cell chemotaxis, in Prostate, Cell Line, Tumor (PMID 33522686)
- acteoside results in decreased cell chemotaxis, in Esophagus, Cell Line, Tumor (PMID 36112883)
- CID2950007 promotes the reaction [acteoside results in decreased cell chemotaxis], in Esophagus, Cell Line, Tumor (PMID 36112883)
- HMGB1 protein inhibits the reaction [acteoside results in decreased cell chemotaxis], in Esophagus, Cell Line, Tumor (PMID 36112883)
- acteoside results in decreased cell migration, in Esophagus, Cell Line, Tumor (PMID 36112883)
- CID2950007 promotes the reaction [acteoside results in decreased cell migration], in Esophagus, Cell Line, Tumor (PMID 36112883)
- HMGB1 protein inhibits the reaction [acteoside results in decreased cell migration], in Esophagus, Cell Line, Tumor (PMID 36112883)
- acteoside results in decreased cellular metabolic process, in Prostate, Cell Line, Tumor (PMID 33522686)
- acteoside results in decreased cellular metabolic process, in Esophagus, Cell Line, Tumor (PMID 36112883)
- CID2950007 promotes the reaction [acteoside results in decreased cellular metabolic process], in Esophagus, Cell Line, Tumor (PMID 36112883)
- HMGB1 protein inhibits the reaction [acteoside results in decreased cellular metabolic process], in Esophagus, Cell Line, Tumor (PMID 36112883)
- acteoside affects epidermal growth factor receptor signaling pathway, in Epidermis, Keratinocytes, Cells, Cultured (PMID 23210792)
- [epigallocatechin gallate affects glycoside transport] which affects the transport of acteoside, in Caco-2 Cells (PMID 33184029)
- [Quercetin affects glycoside transport] which affects the transport of acteoside, in Caco-2 Cells (PMID 33184029)
- acteoside affects I-kappaB kinase/NF-kappaB signaling, in Epidermis, Keratinocytes, Cells, Cultured (PMID 23210792)
- acteoside affects MAPK cascade, in Epidermis, Keratinocytes, Cells, Cultured (PMID 23210792)
- acteoside affects regulation of cell population proliferation, in Epidermis, Keratinocytes, Cells, Cultured (PMID 23210792)
- acteoside affects regulation of cytokine production involved in inflammatory response, in Epidermis, Keratinocytes, Cells, Cultured (PMID 23210792)
- acteoside results in decreased wound healing, spreading of cells, in Prostate, Cell Line, Tumor (PMID 33522686)
